Trans-cinnamate biosynthesis in Taxus canadensis (Canadian yew)

Class: Phenylpropanoid metabolism

Sub-pathway: trans-cinnamate from L-phenylalanine
Step 1 of 1: Phenylalanine aminomutase (L-beta-phenylalanine forming), gene pam, UniProt Q6GZ04, EC 5.4.3.10, 4.3.1.24
  L-phenylalanine => (3R)-beta-phenylalanine [RHEA:34395] PMID:21361343
  L-phenylalanine => (E)-cinnamate + NH4(+) [RHEA:21384] PMID:21361343
  Location: Cytoplasm
  Evidence for the pathway: by similarity
